Pathway figure: Mid-gestation serum lipidomic profile associations with spontaneous preterm birth are influenced by body mass index
Paper: Mid-gestation serum lipidomic profile associations with spontaneous preterm birth are influenced by body mass index. Kamil Borkowski, et al. PLoS One. 2020;15(11):e0239115. PMC7671555, F1
Possible Homo sapiens genes, matched automatically to the figure's text: COX5A

Caption: Only differences with the t-test p<0.05 are shown. Network presents fatty acids metabolic pathway, including saturates and monounsaturates (SFA and MUFA) and omega 3 and omega 6 fatty acids with oxylipins and endocannabinoids synthesis pathway. Oxylipin metabolizing enzymes are colored by their class: red–lipoxygenase (LOX) and autoxidation pathway; blue–cytochrome p450 (CYP) epoxygenase; green–cyclooxygenase (COX); yellow–N-acylphosphatidylethanolamide-phospholipase D. Node size represents the fold change (sPTB/FTB) and the color represents the BMI group where the change was observed: orange–increased only in obese; red–increased in obese and underweight; pink–increased only in underweight; blue–decreased in underweight. Fads–fatty acid desaturase; Elov–fatty acids elongase; sEH–soluble epoxide hydrolase; DH–dehydrogenase. Saturated and monounsaturated fatty acids were not measured in this assay and are indicated only to visualize parent fatty acids for measured oxylipins and endocannabinoids. Means of individual metabolites and corresponding p-values are provided in .
